4-(N-Nitrosomethylamino)-1-(3-pyridyl)-1-butanone + Oxygen + NADPH + H+ <=> 4-[(Hydroxymethyl)nitrosoamino]-1-(3-pyridinyl)-1-butanone + H2O + NADP+
KEGG reaction R09421

[Equation]
4-(N-Nitrosomethylamino)-1-(3-pyridyl)-1-butanone + Oxygen + NADPH + H+ <=> 4-[(Hydroxymethyl)nitrosoamino]-1-(3-pyridinyl)-1-butanone + H2O + NADP+

[Compounds]
  H2O (C00001, H2O)
  NADPH (C00005, C21H30N7O17P3)
  NADP+ (C00006, C21H29N7O17P3)
  Oxygen (C00007, O2)
  H+ (C00080, H)
  4-(N-Nitrosomethylamino)-1-(3-pyridyl)-1-butanone (C16453, C10H13N3O2)
  4-[(Hydroxymethyl)nitrosoamino]-1-(3-pyridinyl)-1-butanone (C19563, C10H13N3O3)

[Substrate-product pairs]
  NADPH / NADP+ (RC00001)
  4-(N-Nitrosomethylamino)-1-(3-pyridyl)-1-butanone / 4-[(Hydroxymethyl)nitrosoamino]-1-(3-pyridinyl)-1-butanone (RC02530)

[Pathways]
  Metabolism of xenobiotics by cytochrome P450 (map00980)

[Enzymes]
  unspecific monooxygenase (EC 1.14.14.1)
  (EC 1.14.14.-)

[Orthologs]
  cytochrome P450 family 2 subfamily E1 (CYP2E1, K07415): human CYP2E1
  cytochrome P450 family 2 subfamily A6 (CYP2A6, K17683): human CYP2A6, CYP2A7
  cytochrome P450 family 2 subfamily A13 (CYP2A13, K17685): human CYP2A13
  cytochrome P450 family 2 subfamily D6 (CYP2D6, K17712): human 107987478, CYP2D6, CYP2D7

[Comment]
  CYP2A6, CYP2A13, CYP2D6, CYP2E1
